Equation: 1-nitrocyclohexan + NADP(+) = 1-nitrocyclohexene + NADPH + H(+)
Left side:
- 1-nitrocyclohexan [nitrocyclohexane]: CHEBI:74164; formula C6H11NO2, charge 0; SMILES O=[N+]([O-])C1CCCCC1
- NADP(+) [NADP(3−)]: CHEBI:58349; formula C21H25N7O17P3, charge -3; SMILES NC(=O)c1ccc[n+]([C@@H]2O[C@H](COP(=O)([O-])OP(=O)([O-])OC[C@H]3O[C@@H](n4cnc5c(N)ncnc54)[C@H](OP(=O)([O-])[O-])[C@@H]3O)[C@@H](O)[C@H]2O)c1
Right side:
- 1-nitrocyclohexene: CHEBI:73802; formula C6H9NO2, charge 0; SMILES O=[N+]([O-])C1=CCCCC1
- NADPH [NADPH(4−)]: CHEBI:57783; formula C21H26N7O17P3, charge -4; SMILES NC(=O)C1=CN([C@@H]2O[C@H](COP(=O)([O-])OP(=O)([O-])OC[C@H]3O[C@@H](n4cnc5c(N)ncnc54)[C@H](OP(=O)([O-])[O-])[C@@H]3O)[C@@H](O)[C@H]2O)C=CC1
- H(+) [hydron]: CHEBI:15378; formula H, charge 1; SMILES [H+]
Reaction SMILES (left to right): O=[N+]([O-])C1CCCCC1.NC(=O)C1=CC=C[N+]([C@@H]2O[C@H](COP(=O)([O-])OP(=O)([O-])OC[C@H]3O[C@@H](N4C=NC5=C4N=CN=C5N)[C@H](OP(=O)([O-])[O-])[C@@H]3O)[C@@H](O)[C@H]2O)=C1>>O=[N+]([O-])C1=CCCCC1.NC(=O)C1=CN([C@@H]2O[C@H](COP(=O)([O-])OP(=O)([O-])OC[C@H]3O[C@@H](N4C=NC5=C4N=CN=C5N)[C@H](OP(=O)([O-])[O-])[C@@H]3O)[C@@H](O)[C@H]2O)C=CC1.[H+]
Status: approved, chemically balanced.

Enzyme classification: EC 1.3.1.102, 2-alkenal reductase (NADP(+))
Gene Ontology function: GO:0032440 2-alkenal reductase [NAD(P)H] activity
Comment: Published in: Mansell, D.J., Toogood, H.S., Waller, J., Hughes, J.M.X., Levy, C.W., Gardiner, J.M., and Scrutton, N.S. Biocatalytic asymmetric alkene reduction: crystal structure and characterization of a double bond reductase from Nicotiana tabacum. ACS Catal. 3 (2013) 370-379.
Rhea entry RHEA:36731.
